Relations between molecules in a Homo sapiens pathway from NCI Pathway Interaction Database.
These relations were computed from reaction records, so a cited paper may support only one of the underlying steps.

GTP affects MAP2K4 [PMID 7600582, 7992057, 8910292, 9305638, 9889102, 10385525 and 10 more]; MAPK11 [PMID 7592586, 8636072, 8798750, 9169478, 9362518, 10066828 and 13 more]; MAPK14 [PMID 7592586, 7693711, 7839144, 7914033, 7997261, 8622669 and 35 more].
sphingosine 1-phosphate affects RAC1 [PMID 7627555, 9808620, 9854026, 9860979, 10640397, 10727406 and 50 more].
AKT1 changes the state of FOXO1 [PMID 10102273, 10358075, 10358076, 11030146, 11237865, 11311120 and 96 more]; RAC1 [PMID 7627555, 9808620, 9860979, 10617634, 10727406, 11257116 and 45 more].
GAB1 changes the state of AKT1 [PMID 1374684, 1381348, 1652056, 2466336, 2833705, 7543144 and 193 more]; RAC1 [PMID 1374684, 1381348, 1652056, 2466336, 2833705, 7479768 and 354 more].
Each of GAB2, PTPN11 changes the state of AKT1 [PMID 1374684, 1381348, 1652056, 2466336, 2833705, 7543144 and 193 more]; RAC1 [PMID 1374684, 1381348, 1652056, 2466336, 2833705, 7543144 and 194 more].
GRB2 changes the state of AKT1 [PMID 1372019, 1374684, 1381348, 1652056, 2466336, 2833705 and 198 more]; RAC1 [PMID 1372019, 1374684, 1381348, 1652056, 2466336, 2833705 and 328 more].
HCK changes the state of A1BG, PTPN11 [PMID 10409724, 15010462]; GAB1 [PMID 1374684, 1381348, 2466336, 2833705, 7543144, 7624799 and 116 more]; GAB2 [PMID 1374684, 1381348, 2466336, 2833705, 7543144, 7624799 and 117 more]; GRB2 [PMID 1374684, 1381348, 2466336, 2833705, 7543144, 7624799 and 146 more]; SOS1 [PMID 1374684, 1381348, 2466336, 2833705, 7543144, 7624799 and 135 more].
IL6 changes the state of A1BG [PMID 10409724, 15010462, 16513158, 20471814, 21333594, 23896426]; FOXO1 [PMID 12456685]; GRB2, SOS1 [PMID 10409724, 15010462]; MAP2K6 [PMID 11727828]; PIAS1 [PMID 9724754]; PIAS3 [PMID 9388184, 15572665]; PTPN11 [PMID 7513703, 7642582, 8505282, 8662827, 9285712, 9794795 and 4 more]; STAT1 [PMID 1281555, 7510216, 7512451, 7514165, 7537214, 7690989 and 11 more]; STAT3 [PMID 7510216, 7512451, 7537214, 7678052, 8140422, 8164674 and 23 more].
IL6R changes the state of A1BG, GRB2, SOS1 [PMID 10409724, 15010462]; FOXO1 [PMID 12456685]; MAP2K6 [PMID 11727828]; PIAS1 [PMID 9724754]; PIAS3 [PMID 9388184, 15572665]; PTPN11 [PMID 7513703, 7642582, 8505282, 8662827, 9285712, 9794795 and 4 more]; STAT1 [PMID 1281555, 7510216, 7512451, 7514165, 7537214, 7690989 and 11 more]; STAT3 [PMID 7510216, 7512451, 7537214, 7678052, 8140422, 8164674 and 16 more].
IL6ST changes the state of A1BG, GRB2, SOS1 [PMID 10409724, 15010462]; FOXO1 [PMID 12456685]; MAP2K6 [PMID 11727828]; PIAS1 [PMID 9724754]; PIAS3 [PMID 9388184, 15572665]; PTPN11 [PMID 7513703, 7642582, 8505282, 8662827, 9285712, 9794795 and 4 more]; STAT1 [PMID 1281555, 7510216, 7512451, 7514165, 7537214, 7690989 and 19 more]; STAT3 [PMID 7510216, 7512451, 7537214, 7678052, 8140422, 8164674 and 25 more].
JAK1 changes the state of A1BG, GRB2 [PMID 10409724, 15010462]; FOXO1 [PMID 12456685]; GAB1 [PMID 1652056, 7982920, 8052307, 9029085, 9307042, 9593664 and 30 more]; GAB2 [PMID 7568001, 9660791, 10409724, 10849428, 11340297, 15010462 and 1 more]; MAP2K6 [PMID 11727828]; PIAS1 [PMID 9724754]; PIAS3 [PMID 9388184, 15572665]; PTPN11 [PMID 7513703, 7642582, 8505282, 8662827, 9285712, 9794795 and 5 more]; RAC1 [PMID 1652056, 7627555, 7982920, 8052307, 9029085, 9307042 and 67 more]; SOS1 [PMID 1652056, 7982920, 8052307, 9029085, 9307042, 9593664 and 31 more]; STAT1 [PMID 1281555, 7510216, 7512451, 7514165, 7521688, 7537214 and 183 more]; STAT3 [PMID 7510216, 7512451, 7521688, 7528668, 7537214, 7544001 and 67 more].
JAK2 changes the state of STAT1 [PMID 1281555, 7510216, 7512451, 7514165, 7521688, 7537214 and 187 more].
LMO4 changes the state of A1BG, GRB2, SOS1 [PMID 10409724, 15010462]; FOXO1 [PMID 12456685]; MAP2K6 [PMID 11727828]; PIAS1 [PMID 9724754]; PIAS3 [PMID 9388184, 15572665].
MAP2K6 changes the state of MAPK14 [PMID 7535770, 7592586, 7693711, 7839144, 7914033, 7997261 and 403 more].
PIK3CA changes the state of AKT1 [PMID 1374684, 1381348, 1652056, 2466336, 2833705, 7543144 and 701 more]; RAC1 [PMID 1374684, 1381348, 1652056, 2466336, 2833705, 7543144 and 277 more].
PIK3R1 changes the state of AKT1 [PMID 1372019, 1374684, 1381348, 1652056, 2466336, 2833705 and 1447 more]; RAC1 [PMID 1372019, 1374684, 1381348, 1652056, 2466336, 2833705 and 351 more].
PTPRE changes the state of IL6, IL6R, LMO4 [PMID 1662392, 2261637, 2788034, 7537214, 7875298, 8083235 and 17 more].
RAC1 changes the state of MAP2K4 [PMID 7600582, 7992057, 8910292, 9305638, 9889102, 10385525 and 10 more].
SOS1 changes the state of AKT1 [PMID 1374684, 1381348, 1652056, 2466336, 2833705, 7543144 and 193 more]; RAC1 [PMID 1374684, 1381348, 1652056, 2466336, 2833705, 7479768 and 369 more].
VAV1 changes the state of RAC1 [PMID 1372019, 1374684, 1381348, 1652056, 2466336, 2833705 and 385 more].
Each of A1BG, GAB1 controls phosphorylation of AKT1 [PMID 9736715, 10574698, 10949937, 11313365, 12445202, 14551191 and 4 more].
AKT1 controls phosphorylation of FOXO1 [PMID 10102273, 10358075, 10358076, 11030146, 11237865, 11311120 and 94 more].
Each of GAB2, GRB2, PTPN11, SOS1 controls phosphorylation of AKT1 [PMID 8524413, 8617294, 8978681, 9065430, 9108028, 9109420 and 22 more].
HCK controls phosphorylation of GAB1, GAB2 [PMID 15010462].
Each of IL6, IL6R, LMO4 controls phosphorylation of GAB1, GAB2 [PMID 15010462]; MITF [PMID 9388184, 15572665]; PTPN11 [PMID 7513703, 7642582, 8505282, 8662827, 9794795, 12754506]; STAT1 [PMID 1281555, 7514165, 7537214, 7690989, 8156998, 8164674 and 5 more]; STAT3 [PMID 7537214, 7678052, 8140422, 8164674, 8272872, 8626374 and 9 more]; VAV1 [PMID 10727406].
IL6ST controls phosphorylation of GAB1, GAB2 [PMID 15010462]; MITF [PMID 9388184, 15572665]; PTPN11 [PMID 7513703, 7642582, 8505282, 8662827, 9794795, 12754506]; STAT1 [PMID 1281555, 7514165, 7537214, 7690989, 8156998, 8164674 and 9 more]; STAT3 [PMID 7537214, 7678052, 8140422, 8164674, 8272872, 8626374 and 15 more]; VAV1 [PMID 10727406].
JAK1 controls phosphorylation of GAB1, GAB2 [PMID 15010462]; MAPK11 [PMID 7592586, 8636072, 8798750, 9169478, 9362518, 10066828 and 12 more]; MAPK14 [PMID 7592586, 7693711, 7839144, 7914033, 7997261, 8622669 and 34 more]; MITF [PMID 9388184, 15572665]; PTPN11 [PMID 7513703, 7642582, 8505282, 8662827, 9794795, 12270932 and 1 more]; STAT1 [PMID 1281555, 7510216, 7514165, 7537214, 7544001, 7690989 and 154 more]; STAT3 [PMID 7528668, 7537214, 7544001, 7568001, 7678052, 7719937 and 27 more]; VAV1 [PMID 10727406].
JAK2 controls phosphorylation of STAT1 [PMID 1281555, 7514165, 7537214, 7690989, 8156998, 8164674 and 158 more].
MAP2K4 controls phosphorylation of PRKCD [PMID 11335711].
MAP2K6 controls phosphorylation of MAPK11 [PMID 7535770, 7592586, 7693711, 8622669, 8633070, 8636072 and 35 more]; MAPK14 [PMID 7535770, 7592586, 7693711, 7839144, 7914033, 7997261 and 403 more].
PIK3CA controls phosphorylation of AKT1 [PMID 8524413, 8617294, 8978681, 9065430, 9108028, 9109420 and 540 more].
PIK3R1 controls phosphorylation of AKT1 [PMID 8524413, 8617294, 8978681, 9065430, 9108028, 9109420 and 1285 more].
PRKCD controls phosphorylation of STAT3 [PMID 7537214, 7543024, 7678052, 8140422, 8164674, 8272872 and 197 more].
PTPRE controls phosphorylation of IL6ST [PMID 1662392, 2261637, 2788034, 7537214, 7875298, 8083235 and 17 more]; JAK1 [PMID 1662392, 2261637, 2788034, 7537214, 7875298, 8083235 and 16 more]; TYK2 [PMID 2261637, 2788034, 8272872, 8272873, 10859312, 12829785].
RAC1 controls phosphorylation of MAP2K4 [PMID 7600582, 7992057, 8910292, 9305638, 9889102, 10385525 and 8 more]; MAPK11, MAPK14 [PMID 7592586, 8636072, 8798750, 9169478, 9362518, 10066828 and 12 more].
SOCS3 controls phosphorylation of PTPN11 [PMID 7513703, 7642582, 8505282, 8662827, 9794795, 12754506]; STAT1 [PMID 1281555, 7510216, 7512451, 7514165, 7521688, 7537214 and 16 more]; STAT3 [PMID 7510216, 7512451, 7521688, 7537214, 7678052, 8140422 and 18 more].
Each of A1BG, FOXO1, GAB1, GAB2, GRB2, PTPN11, SOS1 controls expression of A2M [PMID 7678052, 9794795, 12456685].
AKT1 controls expression of MCL1 [PMID 12445202, 32305283, 32802178, 34963561].
CEBPB controls expression of HSP90B1; LBP [PMID 8668165].
Each of FOS, JUN controls expression of LBP [PMID 8668165]; TIMP1 [PMID 1420363, 8557686, 8559663].
MAPK11 controls expression of SOCS3 [PMID 11727828].
MAPK14 controls expression of SOCS3 [PMID 11727828, 15728454].
STAT3 controls expression of A2M [PMID 7678052, 9794795, 12456685]; BCL2L1 [PMID 10023775, 15735721, 16048438, 16048439, 16081048, 17428862 and 5 more]; CEBPD [PMID 7898939, 9163525, 9874564, 10867011, 11120780, 11404481 and 17 more]; CRP [PMID 8621622]; FGG [PMID 7678052]; HSP90B1 [PMID 11278437, 15735721, 16081048, 18065416, 24743777]; IRF1 [PMID 7523403]; JUNB [PMID 7898939, 8537375, 9874564, 10867011, 11120780, 11404481 and 17 more]; LBP [PMID 8621622, 8668165, 11104795, 11278729, 11960372, 15116091 and 16 more]; MYC [PMID 1630819, 3045126, 3677090, 7898939, 9671459, 9727977 and 39 more]; TIMP1 [PMID 8559663, 8621622, 8668165, 11104795, 11278729, 11960372 and 17 more]; TNFSF11 [PMID 10383440].
Found in complexes with one another: HCK, IL6, IL6R, IL6ST, JAK1, LMO4 [PMID 10857556, 12039028, 12040185, 12773095, 15541651, 15561601 and 1 more].
Found in complexes with one another: IL6, IL6R, IL6ST, JAK1, LMO4, SOCS3 [PMID 15541651, 15677447].
Found in complexes with one another: IL6, IL6R, IL6ST, JAK2, LMO4 [PMID 10857556, 12039028, 12040185, 12773095, 15541651, 15561601].
Found in complexes with one another: IL6, IL6R, IL6ST, LMO4, TYK2 [PMID 12039028, 15541651, 15561601].
Found in complexes with one another: A1BG, GRB2, PIK3CA, PIK3R1, PTPN11, SOS1 [PMID 8112292, 8943348, 9489702, 9716598, 10372961, 10508235 and 17 more].
Found in complexes with one another: GAB1, GRB2, PIK3CA, PIK3R1, PTPN11, SOS1 [PMID 10871282, 11114738, 15689573].
Found in complexes with one another: GAB2, GRB2, PIK3CA, PIK3R1, PTPN11, SOS1.
Found in complexes with one another: MITF, PIAS3.
Found in complexes with one another: PIAS3, STAT3.
Found in complexes with one another: FOXO1, STAT3.
Found in complexes with one another: FOS, JUN [PMID 7816143, 8628277, 9334186, 9443941, 9510247, 9732876 and 8 more].
Found in complexes with one another: PIAS1, STAT1.

Genes (48): A1BG, A2M, AKT1, BCL2L1, CEBPB, CEBPD, CRP, FGG, FOS, FOXO1, GAB1, GAB2, GRB2, HCK, HSP90B1, IL6, IL6R, IL6ST, IRF1, JAK1, JAK2, JUN, JUNB, LBP, LMO4, MAP2K4, MAP2K6, MAPK11, MAPK14, MCL1, MITF, MYC, PIAS1, PIAS3, PIK3CA, PIK3R1, PRKCD, PTPN11, PTPRE, RAC1, SOCS3, SOS1, STAT1, STAT3, TIMP1, TNFSF11, TYK2, VAV1
Small molecules (2): GTP; sphingosine 1-phosphate

Pathway: IL6-mediated signaling events